Equation: an alpha-Kdo-(2->4)-alpha-Kdo-(2->6)-(acyl)-lipid IVA + a fatty acyl-[ACP] = an alpha-Kdo-(2->4)-alpha-Kdo-(2->6)-lipid A + holo-[ACP]
Left side:
- an alpha-Kdo-(2->4)-alpha-Kdo-(2->6)-(acyl)-lipid IVA [a (Kdo)2-(acyl)-lipid IVA(6−)]: CHEBI:176430; formula C41H55N2O38P2R5, charge -6; SMILES *C(=O)O[C@H](*)CC(=O)N[C@H]1[C@H](OC[C@H]2O[C@H](OP(=O)([O-])[O-])[C@H](NC(=O)C[C@@H](*)O)[C@@H](OC(=O)C[C@@H](*)O)[C@@H]2O)O[C@H](CO[C@]2(C(=O)[O-])C[C@@H](O[C@]3(C(=O)[O-])C[C@@H](O)[C@@H](O)[C@@H]([C@H](O)CO)O3)[C@@H](O)[C@@H]([C@H](O)CO)O2)[C@@H](OP(=O)([O-])[O-])[C@@H]1OC(=O)C[C@@H](*)O
- a fatty acyl-[ACP]: GENERIC:14125; reactive part O-(S-fatty acylpantetheine-4'-phosphoryl)-L-serine residue (CHEBI:138651)
Right side:
- an alpha-Kdo-(2->4)-alpha-Kdo-(2->6)-lipid A [an α-Kdo-(2→4)-α-Kdo-(2→6)-lipid A(6−)]: CHEBI:176431; formula C42H54N2O39P2R6, charge -6; SMILES *C(=O)O[C@H](*)CC(=O)N[C@H]1[C@H](OC[C@H]2O[C@H](OP(=O)([O-])[O-])[C@H](NC(=O)C[C@@H](*)O)[C@@H](OC(=O)C[C@@H](*)O)[C@@H]2O)O[C@H](CO[C@]2(C(=O)[O-])C[C@@H](O[C@]3(C(=O)[O-])C[C@@H](O)[C@@H](O)[C@@H]([C@H](O)CO)O3)[C@@H](O)[C@@H]([C@H](O)CO)O2)[C@@H](OP(=O)([O-])[O-])[C@@H]1OC(=O)C[C@@H](*)OC(*)=O
- holo-[ACP]: GENERIC:9685; reactive part O-(pantetheine-4'-phosphoryl)-L-serine residue (CHEBI:64479)
Reaction SMILES (left to right): *C(=O)O[C@H](*)CC(=O)N[C@H]1[C@H](OC[C@H]2O[C@H](OP(=O)([O-])[O-])[C@H](NC(=O)C[C@@H](*)O)[C@@H](OC(=O)C[C@@H](*)O)[C@@H]2O)O[C@H](CO[C@]2(C(=O)[O-])C[C@@H](O[C@]3(C(=O)[O-])C[C@@H](O)[C@@H](O)[C@@H]([C@H](O)CO)O3)[C@@H](O)[C@@H]([C@H](O)CO)O2)[C@@H](OP(=O)([O-])[O-])[C@@H]1OC(=O)C[C@@H](*)O.*N[C@@H](COP(=O)([O-])OCC(C)(C)[C@@H](O)C(=O)NCCC(=O)NCCSC(*)=O)C(*)=O>>*C(=O)O[C@H](*)CC(=O)N[C@H]1[C@H](OC[C@H]2O[C@H](OP(=O)([O-])[O-])[C@H](NC(=O)C[C@@H](*)O)[C@@H](OC(=O)C[C@@H](*)O)[C@@H]2O)O[C@H](CO[C@]2(C(=O)[O-])C[C@@H](O[C@]3(C(=O)[O-])C[C@@H](O)[C@@H](O)[C@@H]([C@H](O)CO)O3)[C@@H](O)[C@@H]([C@H](O)CO)O2)[C@@H](OP(=O)([O-])[O-])[C@@H]1OC(=O)C[C@@H](*)OC(*)=O.*N[C@@H](COP(=O)([O-])OCC(C)(C)[C@@H](O)C(=O)NCCC(=O)NCCS)C(*)=O
Status: approved, chemically balanced.
General form of 1 reaction(s):
- alpha-Kdo-(2->4)-alpha-Kdo-(2->6)-(dodecanoyl)-lipid IVA (E. coli) + tetradecanoyl-[ACP] = alpha-Kdo-(2->4)-alpha-Kdo-(2->6)-lipid A (E. coli) + holo-[ACP] (RHEA:28438)

Enzymes curated in Swiss-Prot (3 proteins, 2 organisms):
- Haemophilus influenzae (strain ATCC 51907 / DSM 11121 / KW20 / Rd): lpxM (P44567; by sequence model)
- Shigella flexneri: lpxM2 (O06659; by sequence model); lpxM1 (P59198; by sequence model)

Literature: PMID:9099672

Enzyme classification: EC 2.3.1.243, acyl-Kdo2-lipid IVA acyltransferase
Cross-references: MetaCyc RXN-22489
Rhea entry RHEA:69400.
